Lzts2 and Dyrk1a contribute to craniofacial development in Xenopus.
Organism: Xenopus laevis
Type: Gene Ontology causal activity model
Gene products: dyrk1a.L, lzts2.L

Activities:
1. activity of dyrk1a.L [PMID 42847822]
   part of: embryonic cranial skeleton morphogenesis [PMID 42847822]

2. activity of lzts2.L [PMID 42847822]
   part of: embryonic cranial skeleton morphogenesis [PMID 42847822]